Regulon: MhqR regulon
Organism: Anoxybacillus flavithermus WK1
Source: RegPrecise 3
Regulator type: Transcription factor
Regulation mode: repressor
Size: 3 genes in 1 operons
Method: comparative genomics reconstruction; positions are relative to the first gene's start codon
Biological process: 2-Methylhydroquinone and catechol resistance
Regulator family: MarR
Regulator locus tag: Aflv_1578
Regulog: MhqR - Bacillales

Regulated operons:
- mhqR-mhqP-Aflv_1580. Site: TATCTTGAAATCAAGATA at -22 (score 6.3). Genes: mhqR (Aflv_1578): Transcriptional regulator of thiol stress resistance, MarR family; mhqP (Aflv_1579): Putative membrane bound oxidoreductase; Aflv_1580: Pirin-like protein.
